Glucose and lipid metabolism in TAMs
Embryonic Origin and Subclonal Evolution of Tumor-Associated Macrophages Imply Preventive Care for Cancer. Xiao-Mei Zhang, et al. Cells. 2021 Apr;10(4):903. PMC8071014, Figure 2

Glucose and lipid metabolism in TAMs. TAMs exhibit a pronounced glycolytic signature enhanced lipid uptake and accumulation. Glucose-derived pyruvate is partly converted to acetyl-CoA by the PDH complex to fuel the TCA cycle, supporting OXPHOS. ATP, from both glycolysis and OXPHOS, can be used to activate the JAK–STAT6 pathway in M2-like activation. 2-DG inhibits TAM phenotype and function due to impaired OXPHOS in addition to glycolysis. Activation of the JAK–STAT6 pathway induces gene expression related to FAO and FA uptake. The caspase1-mediated cleavage of PPARγ attenuates MCAD activity, and FAO promotes LD formation. The elevated level of the scavenger receptor CD36 plays a crucial role in lipid uptake and accumulation in TAMs. The LD formation is essential for TAMs as a stable source of fatty acids for fatty acid oxidation (FAO). Acetyl-CoA converted from citrate feeds FA synthesis and acetylates histones to regulate TAM gene expression. Etomoxir, an inhibitor of CPT1, inhibits FAO and inhibits complex I of the electron transport chain and depletes CoA, eventually impairing M2 activation and the protumor growth activity of TAMs. 2-DG: 2-deoxyglucose; αKG: α-ketoglutarate; CoA: coenzyme A; CPT: carnitine palmitoyltransferase; FA: fatty acid; LD: lipid droplet; MCAD: medium-chain acyl-CoA dehydrogenase; MGLL: monoacylglycerol lipase; OAA: oxaloacetate; OXPHOS: oxidative phosphorylation; PDH: pyruvate dehydrogenase; PDK1: pyruvate dehydrogenase kinase 1; TAMs: tumor-associated macrophages; TCA: tricarboxylic acid.

Candidate Homo sapiens genes, from OCR of the figure and alias matching: STAT6, CD36, PDK1, ARG1, MGLL
